An enzyme

Reaction:
  (13E)-(15S)-15-hydroxy-9-oxoprosta-10,13-dienoate = (13E)-(15S)-15-hydroxy-9-oxoprosta-11,13-dienoate

Reactions in KEGG:
  (13E)-(15S)-15-Hydroxy-9-oxoprosta-10,13-dienoate <=> (13E)-(15S)-15-Hydroxy-9-oxoprosta-11,13-dienoate (R04565)

Substrates:
  (13E)-(15S)-15-hydroxy-9-oxoprosta-10,13-dienoate

Products:
  (13E)-(15S)-15-hydroxy-9-oxoprosta-11,13-dienoate

This enzyme is prostaglandin-A1 Delta-isomerase.
EC 5.3.3.9
Class: Isomerases > Intramolecular oxidoreductases > Transposing C=C bonds
Systematic name: (13E)-(15S)-15-hydroxy-9-oxoprosta-10,13-dienoate Delta10-Delta11-isomerase
Also called: prostaglandin A isomerase

Comment:
  Interconverts prostaglandin A1 and prostaglandin C1.

History:
  EC 5.3.3.9 created 1978

References:
  Polet H and Levine L. Metabolism of prostaglandins E, A, and C in serum. J Biol Chem 250:351-7 (1975) PMID:234423
